Aptx (MGI:MGI:1913658)
GO-CAM causal activity model. Organism: Mus musculus.

Annotated activities:
- Aptx has DNA 5'-adenosine monophosphate hydrolase activity; part of single strand break repair [PMID 16964241]
- Aptx has metal ion binding [PMID 11586300]
Other statements:
- Aptx (located in nucleoplasm) [PMID 11586300]